# Methionine and cysteine metabolism: reactions of human microbiome metabolites

Source: MiMeDB, the Microbial Metabolites Database

## Reactions (main precursor => main product)
2-Aminoacrylic acid => Cysteic acid; enzyme: sulfotransferase family, cytosolic, 1A, phenol-preferring, member 3; type: 2-aminoacrylate sulfotransferase; found in 1 microbe; source VMH
3-Sulfinoalanine => 3-Sulfinylpyruvic acid; enzyme: glutamic-oxaloacetic transaminase 1, soluble; type: 3-sulfino-alanine transaminase (irreversible); found in 1 microbe; source VMH
3-Sulfinoalanine => 3-Sulfinylpyruvic acid; enzyme: glutamic-oxaloacetic transaminase 2, mitochondrial; type: 3-sulfino-alanine transaminase (irreversible), mitochondrial; found in 1 microbe; source VMH
3-Sulfinylpyruvic acid => Hydrogen Ion; type: 3-sulfinopyruvate hydrolase (spotaneous reaction); found in 1 microbe; source VMH
3-Sulfinylpyruvic acid => Hydrogen Ion; type: 3-sulfinopyruvate hydrolase (spotaneous reaction), mitochondrial; found in 1 microbe; source VMH